Scott2024 - Genome-scale metabolic model of Clostridium luticellarii (BioModels MODEL2411260001): Ubiquinone and other terpenoid-quinone biosynthesis
Organism: Clostridium luticellarii
1 reaction and 1 gene.
The model assigns no subsystems; reactions are grouped by the KEGG pathway of their KEGG reaction, so a group may be only a fragment of its pathway.

1. Tyrosine transaminase (TYRTA), EC 2.6.1.57, 2.6.1.5, 2.6.1.9, 2.6.1.1
   2-Oxoglutarate + L-Tyrosine <-> 3-(4-Hydroxyphenyl)pyruvate + L-Glutamate  (cytosol)
   Genes: CLJU_RS02275